Il1rl1 (MGI:MGI:98427)
Organism: Mus musculus
Type: Gene Ontology causal activity model

Annotated activities:
- Il1rl1 has interleukin-33 binding [physical interaction: PMID 17492053]
- Il1rl1 has interleukin-33 binding; input Il33 [physical interaction: PMID 17623648]
- Il1rl1 has interleukin-33 receptor activity; input Il33 [physical interaction: PMID 17623648]
- Il1rl1 acts causally upstream of or within negative regulation of canonical NF-kappaB signal transduction [direct assay: PMID 17623648]
Other statements:
- Il1rl1 (located in external side of plasma membrane (part of macrophage)) [direct assay: PMID 8131748]
- Il1rl1 (located in external side of plasma membrane (part of mast cell)) [direct assay: PMID 12714518]
- Il1rl1 (located in external side of plasma membrane) [direct assay: PMID 19666510]
- Il1rl1 (located in extracellular matrix (part of rib)) [direct assay: PMID 7883081]
- Il1rl1 (located in membrane (part of mast cell)) [direct assay: PMID 7883081]